Trichothecene biosynthesis in Fusarium sporotrichioides

Class: Sesquiterpene biosynthesis

Member: Cytochrome P450 monooxygenase TRI1, gene TRI1, UniProt Q8J127, EC 1.-.-.-
  Cofactors: heme
  Location: Membrane; Single-pass membrane protein
  Function: Cytochrome P450 monooxygenase; part of 2-gene cluster involved in trichothecene C-8 modification that mediates the biosynthesis of T2-toxin (PubMed:12620849, PubMed:14690377). The biosynthesis of trichothecenes begins with the cyclization of farnesyl diphosphate to trichodiene and is catalyzed by the trichodiene synthase TRI5 (PubMed:3800398). Trichodiene undergoes a series of oxygenations catalyzed by the cytochrome P450 monooxygenase TRI4 (PubMed:7651333). TRI4 controls the addition of four oxygens at C-2, C-3, C-11, and the C-12, C-13-epoxide to form the intermediate isotrichotriol (PubMed:16917519). Isotrichotriol then undergoes a non-enzymatic isomerization and cyclization to form isotrichodermol (PubMed:2317042). During this process, the oxygen at the C-2 position becomes the pyran ring oxygen and the hydroxyl group at C-11 is lost (PubMed:2317042). More complex type A trichothecenes are built by modifying isotrichodermol through a series of paired hydroxylation and acetylation or acylation steps (PubMed:11352533). Isotrichodermol is converted to isotrichodermin by the acetyltransferase TRI101 (PubMed:10583973). TRI101 encodes a C-3 transacetylase that acts as a self-protection or resistance factor during biosynthesis and that the presence of a free C-3 hydroxyl group is a key component of Fusarium trichothecene phytotoxicity (PubMed:10583973). A second hydroxyl group is added to C-15 by the trichothecene C-15 hydroxylase TRI11, producing 15-decalonectrin, which is then acetylated by TRI3, producing calonectrin (PubMed:8593041, PubMed:9435078). A third hydroxyl group is added at C-4 by the cytochrome P450 monooxygenase TRI13, converting calonectrin to 3,15-diacetoxyspirpenol, which is subsequently acetylated by the acetyltransferase TRI7 (PubMed:11352533, PubMed:12135578). A fourth hydroxyl group is added to C-8 by the cytochrome P450 monooxygenase TRI1, followed by the addition of an isovaleryl moiety by TRI16 (PubMed:12620849, PubMed:14532047). Finally, the acetyl group is removed from the C-3 position by the trichothecene C-3 esterase TRI8 to produce T-2 toxin (PubMed:12039755).
  Evidence for the pathway: experimental (PMID:12620849)
Member: Trichothecene 3-O-acetyltransferase TRI101, gene TRI101, UniProt O94197, EC 2.3.1.-
  Function: 3-O-acetyltransferase involved in the biosynthesis of trichothecenes, a very large family of chemically related bicyclic sesquiterpene compounds acting as mycotoxins, including T2-toxin (PubMed:11352533, PubMed:17923480). The biosynthesis of trichothecenes begins with the cyclization of farnesyl diphosphate to trichodiene and is catalyzed by the trichodiene synthase TRI5 (PubMed:10583973, PubMed:3800398). Trichodiene undergoes a series of oxygenations catalyzed by the cytochrome P450 monooxygenase TRI4 (PubMed:7651333). TRI4 controls the addition of four oxygens at C-2, C-3, C-11, and the C-12, C-13-epoxide to form the intermediate isotrichotriol (PubMed:16917519). Isotrichotriol then undergoes a non-enzymatic isomerization and cyclization to form isotrichodermol (PubMed:2317042). During this process, the oxygen at the C-2 position becomes the pyran ring oxygen and the hydroxyl group at C-11 is lost (PubMed:2317042). More complex type A trichothecenes are built by modifying isotrichodermol through a series of paired hydroxylation and acetylation or acylation steps (PubMed:11352533). Isotrichodermol is converted to isotrichodermin by the acetyltransferase TRI101 (PubMed:10583973). TRI101 encodes a C-3 transacetylase that acts as a self-protection or resistance factor during biosynthesis and that the presence of a free C-3 hydroxyl group is a key component of Fusarium trichothecene phytotoxicity (PubMed:10583973). A second hydroxyl group is added to C-15 by the trichothecene C-15 hydroxylase TRI11, producing 15-decalonectrin, which is then acetylated by TRI3, producing calonectrin (PubMed:8593041, PubMed:9435078). A third hydroxyl group is added at C-4 by the cytochrome P450 monooxygenase TRI13, converting calonectrin to 3,15-diacetoxyspirpenol, which is subsequently acetylated by the acetyltransferase TRI7 (PubMed:11352533, PubMed:12135578). A fourth hydroxyl group is added to C-8 by the cytochrome P450 monooxygenase TRI1, followed by the addition of an isovaleryl moiety by TRI16 (PubMed:12620849, PubMed:14532047). Finally, the acetyl group is removed from the C-3 position by the trichothecene C-3 esterase TRI8 to produce T-2 toxin (PubMed:12039755).
  Evidence for the pathway: experimental (PMID:10583973)
Member: Trichothecene C-15 hydroxylase, gene TRI11, UniProt O13317, EC 1.-.-.-
  Cofactors: heme
  Location: Membrane; Single-pass membrane protein
  Function: Trichothecene C-15 hydroxylase; part of the core gene cluster that mediates the biosynthesis of trichothecenes, a very large family of chemically related bicyclic sesquiterpene compounds acting as mycotoxins, including T2-toxin (PubMed:11352533, PubMed:9435078). The biosynthesis of trichothecenes begins with the cyclization of farnesyl diphosphate to trichodiene and is catalyzed by the trichodiene synthase TRI5 (PubMed:3800398). Trichodiene undergoes a series of oxygenations catalyzed by the cytochrome P450 monooxygenase TRI4 (PubMed:7651333). TRI4 controls the addition of four oxygens at C-2, C-3, C-11, and the C-12, C-13-epoxide to form the intermediate isotrichotriol (PubMed:16917519). Isotrichotriol then undergoes a non-enzymatic isomerization and cyclization to form isotrichodermol (PubMed:2317042). During this process, the oxygen at the C-2 position becomes the pyran ring oxygen and the hydroxyl group at C-11 is lost (PubMed:2317042). More complex type A trichothecenes are built by modifying isotrichodermol through a series of paired hydroxylation and acetylation or acylation steps (PubMed:11352533). Isotrichodermol is converted to isotrichodermin by the acetyltransferase TRI101 (PubMed:10583973). TRI101 encodes a C-3 transacetylase that acts as a self-protection or resistance factor during biosynthesis and that the presence of a free C-3 hydroxyl group is a key component of Fusarium trichothecene phytotoxicity (PubMed:10583973). A second hydroxyl group is added to C-15 by the trichothecene C-15 hydroxylase TRI11, producing 15-decalonectrin, which is then acetylated by TRI3, producing calonectrin (PubMed:8593041, PubMed:9435078). A third hydroxyl group is added at C-4 by the cytochrome P450 monooxygenase TRI13, converting calonectrin to 3,15-diacetoxyspirpenol, which is subsequently acetylated by the acetyltransferase TRI7 (PubMed:11352533, PubMed:12135578). A fourth hydroxyl group is added to C-8 by the cytochrome P450 monooxygenase TRI1, followed by the addition of an isovaleryl moiety by TRI16 (PubMed:12620849, PubMed:14532047). Finally, the acetyl group is removed from the C-3 position by the trichothecene C-3 esterase TRI8 to produce T-2 toxin (PubMed:12039755).
  Evidence for the pathway: experimental (PMID:9435078)
Member: Cytochrome P450 monooxygenase TRI13, gene TRI13, UniProt Q9C1I4, EC 1.-.-.-
  Cofactors: heme
  Function: Cytochrome P450 monooxygenase; part of the core gene cluster that mediates the biosynthesis of trichothecenes, a very large family of chemically related bicyclic sesquiterpene compounds acting as mycotoxins, including T2-toxin (PubMed:11352533, PubMed:12135578). The biosynthesis of trichothecenes begins with the cyclization of farnesyl diphosphate to trichodiene and is catalyzed by the trichodiene synthase TRI5 (PubMed:3800398). Trichodiene undergoes a series of oxygenations catalyzed by the cytochrome P450 monooxygenase TRI4 (PubMed:7651333). TRI4 controls the addition of four oxygens at C-2, C-3, C-11, and the C-12, C-13-epoxide to form the intermediate isotrichotriol (PubMed:16917519). Isotrichotriol then undergoes a non-enzymatic isomerization and cyclization to form isotrichodermol (PubMed:2317042). During this process, the oxygen at the C-2 position becomes the pyran ring oxygen and the hydroxyl group at C-11 is lost (PubMed:2317042). More complex type A trichothecenes are built by modifying isotrichodermol through a series of paired hydroxylation and acetylation or acylation steps (PubMed:11352533). Isotrichodermol is converted to isotrichodermin by the acetyltransferase TRI101 (PubMed:10583973). TRI101 encodes a C-3 transacetylase that acts as a self-protection or resistance factor during biosynthesis and that the presence of a free C-3 hydroxyl group is a key component of Fusarium trichothecene phytotoxicity (PubMed:10583973). A second hydroxyl group is added to C-15 by the trichothecene C-15 hydroxylase TRI11, producing 15-decalonectrin, which is then acetylated by TRI3, producing calonectrin (PubMed:8593041, PubMed:9435078). A third hydroxyl group is added at C-4 by the cytochrome P450 monooxygenase TRI13, converting calonectrin to 3,15-diacetoxyspirpenol, which is subsequently acetylated by the acetyltransferase TRI7 (PubMed:11352533, PubMed:12135578). A fourth hydroxyl group is added to C-8 by the cytochrome P450 monooxygenase TRI1, followed by the addition of an isovaleryl moiety by TRI16 (PubMed:12620849, PubMed:14532047). Finally, the acetyl group is removed from the C-3 position by the trichothecene C-3 esterase TRI8 to produce T-2 toxin (PubMed:12039755).
  Evidence for the pathway: experimental (PMID:12135578)
Member: Core trichothecene cluster (CTC) protein 15, gene TRI15, UniProt Q9HET8
  Function: Part of the core gene cluster that mediates the biosynthesis of trichothecenes, a very large family of chemically related bicyclic sesquiterpene compounds acting as mycotoxins, including T2-toxin (PubMed:12732543). The biosynthesis of trichothecenes begins with the cyclization of farnesyl diphosphate to trichodiene and is catalyzed by the trichodiene synthase TRI5 (PubMed:3800398). Trichodiene undergoes a series of oxygenations catalyzed by the cytochrome P450 monooxygenase TRI4 (PubMed:7651333). TRI4 controls the addition of four oxygens at C-2, C-3, C-11, and the C-12, C-13-epoxide to form the intermediate isotrichotriol (PubMed:16917519). Isotrichotriol then undergoes a non-enzymatic isomerization and cyclization to form isotrichodermol (PubMed:2317042). During this process, the oxygen at the C-2 position becomes the pyran ring oxygen and the hydroxyl group at C-11 is lost (PubMed:2317042). More complex Type A trichothecenes are built by modifying isotrichodermol through a series of paired hydroxylation and acetylation or acylation steps (PubMed:11352533). Isotrichodermol is converted to isotrichodermin by the acetyltransferase TRI101 (PubMed:10583973). TRI101 encodes a C-3 transacetylase that acts as a self-protection or resistance factor during biosynthesis and that the presence of a free C-3 hydroxyl group is a key component of Fusarium trichothecene phytotoxicity (PubMed:10583973). A second hydroxyl group is added to C-15 by the trichothecene C-15 hydroxylase TRI11, producing 15-decalonectrin, which is then acetylated by TRI3, producing calonectrin (PubMed:8593041, PubMed:9435078). A third hydroxyl group is added at C-4 by the cytochrome P450 monooxygenase TRI13, converting calonectrin to 3,15-diacetoxyspirpenol, which is subsequently acetylated by the acetyltransferase TRI7 (PubMed:11352533, PubMed:12135578). A fourth hydroxyl group is added to C-8 by the cytochrome P450 monooxygenase TRI1, followed by the addition of an isovaleryl moiety by TRI16 (PubMed:12620849, PubMed:14532047). Finally, the acetyl group is removed from the C-3 position by the trichothecene C-3 esterase TRI8 to produce T-2 toxin (PubMed:12039755).
  Evidence for the pathway: curator inference (PMID:12732543)
Member: Trichothecene 8-O-acetyltransferase, gene TRI16, UniProt Q86Z65, EC 2.3.1.-
  Function: Trichothecene 8-O-acetyltransferase; part of 2-gene cluster involved in trichothecene C-8 modification that mediates the biosynthesis of T2-toxin (PubMed:14532047, PubMed:14690377). The biosynthesis of trichothecenes begins with the cyclization of farnesyl diphosphate to trichodiene and is catalyzed by the trichodiene synthase TRI5 (PubMed:3800398). Trichodiene undergoes a series of oxygenations catalyzed by the cytochrome P450 monooxygenase TRI4 (PubMed:7651333). TRI4 controls the addition of four oxygens at C-2, C-3, C-11, and the C-12, C-13-epoxide to form the intermediate isotrichotriol (PubMed:16917519). Isotrichotriol then undergoes a non-enzymatic isomerization and cyclization to form isotrichodermol (PubMed:2317042). During this process, the oxygen at the C-2 position becomes the pyran ring oxygen and the hydroxyl group at C-11 is lost (PubMed:2317042). More complex type A trichothecenes are built by modifying isotrichodermol through a series of paired hydroxylation and acetylation or acylation steps (PubMed:11352533). Isotrichodermol is converted to isotrichodermin by the acetyltransferase TRI101 (PubMed:10583973). TRI101 encodes a C-3 transacetylase that acts as a self-protection or resistance factor during biosynthesis and that the presence of a free C-3 hydroxyl group is a key component of Fusarium trichothecene phytotoxicity (PubMed:10583973). A second hydroxyl group is added to C-15 by the trichothecene C-15 hydroxylase TRI11, producing 15-decalonectrin, which is then acetylated by TRI3, producing calonectrin (PubMed:8593041, PubMed:9435078). A third hydroxyl group is added at C-4 by the cytochrome P450 monooxygenase TRI13, converting calonectrin to 3,15-diacetoxyspirpenol, which is subsequently acetylated by the acetyltransferase TRI7 (PubMed:11352533, PubMed:12135578). A fourth hydroxyl group is added to C-8 by the cytochrome P450 monooxygenase TRI1, followed by the addition of an isovaleryl moiety by TRI16 (PubMed:12620849, PubMed:14532047). Finally, the acetyl group is removed from the C-3 position by the trichothecene C-3 esterase TRI8 to produce T-2 toxin (PubMed:12039755).
  Evidence for the pathway: experimental (PMID:14532047)
Member: Trichothecene 15-O-acetyltransferase TRI3, gene TRI3, UniProt Q9C1B7, EC 2.3.2.-
  Function: 15-O-acetyltransferase; part of the core gene cluster that mediates the biosynthesis of trichothecenes, a very large family of chemically related bicyclic sesquiterpene compounds acting as mycotoxins, including T2-toxin (PubMed:19319932, PubMed:8593041). The biosynthesis of trichothecenes begins with the cyclization of farnesyl diphosphate to trichodiene and is catalyzed by the trichodiene synthase TRI5 (PubMed:3800398). Trichodiene undergoes a series of oxygenations catalyzed by the cytochrome P450 monooxygenase TRI4 (PubMed:7651333). TRI4 controls the addition of four oxygens at C-2, C-3, C-11, and the C-12, C-13-epoxide to form the intermediate isotrichotriol (PubMed:16917519). Isotrichotriol then undergoes a non-enzymatic isomerization and cyclization to form isotrichodermol (PubMed:2317042). During this process, the oxygen at the C-2 position becomes the pyran ring oxygen and the hydroxyl group at C-11 is lost (PubMed:2317042). More complex type A trichothecenes are built by modifying isotrichodermol through a series of paired hydroxylation and acetylation or acylation steps (PubMed:11352533). Isotrichodermol is converted to isotrichodermin by the acetyltransferase TRI101 (PubMed:10583973). TRI101 encodes a C-3 transacetylase that acts as a self-protection or resistance factor during biosynthesis and that the presence of a free C-3 hydroxyl group is a key component of Fusarium trichothecene phytotoxicity (PubMed:10583973). A second hydroxyl group is added to C-15 by the trichothecene C-15 hydroxylase TRI11, producing 15-decalonectrin, which is then acetylated by TRI3, producing calonectrin (PubMed:19319932, PubMed:8593041, PubMed:9435078). A third hydroxyl group is added at C-4 by the cytochrome P450 monooxygenase TRI13, converting calonectrin to 3,15-diacetoxyspirpenol, which is subsequently acetylated by the acetyltransferase TRI7 (PubMed:11352533, PubMed:12135578). A fourth hydroxyl group is added to C-8 by the cytochrome P450 monooxygenase TRI1, followed by the addition of an isovaleryl moiety by TRI16 (PubMed:12620849, PubMed:14532047). Finally, the acetyl group is removed from the C-3 position by the trichothecene C-3 esterase TRI8 to produce T-2 toxin (PubMed:12039755).
  Evidence for the pathway: experimental (PMID:8593041)
Member: Cytochrome P450 monooxygenase TRI4, gene TRI4, UniProt Q12612, EC 1.-.-.-
  Cofactors: heme
  Location: Membrane; Single-pass membrane protein
  Function: Cytochrome P450 monooxygenase; part of the core gene cluster that mediates the biosynthesis of trichothecenes, a very large family of chemically related bicyclic sesquiterpene compounds acting as mycotoxins, including T2-toxin (PubMed:11352533, PubMed:16917519). The biosynthesis of trichothecenes begins with the cyclization of farnesyl diphosphate to trichodiene and is catalyzed by the trichodiene synthase TRI5 (PubMed:3800398). Trichodiene undergoes a series of oxygenations catalyzed by the cytochrome P450 monooxygenase TRI4 (PubMed:7651333). TRI4 controls the addition of four oxygens at C-2, C-3, C-11, and the C-12, C-13-epoxide to form the intermediate isotrichotriol (PubMed:16917519). Isotrichotriol then undergoes a non-enzymatic isomerization and cyclization to form isotrichodermol (PubMed:2317042). During this process, the oxygen at the C-2 position becomes the pyran ring oxygen and the hydroxyl group at C-11 is lost (PubMed:2317042). More complex type A trichothecenes are built by modifying isotrichodermol through a series of paired hydroxylation and acetylation or acylation steps (PubMed:11352533). Isotrichodermol is converted to isotrichodermin by the acetyltransferase TRI101 (PubMed:10583973). TRI101 encodes a C-3 transacetylase that acts as a self-protection or resistance factor during biosynthesis and that the presence of a free C-3 hydroxyl group is a key component of Fusarium trichothecene phytotoxicity (PubMed:10583973). A second hydroxyl group is added to C-15 by the trichothecene C-15 hydroxylase TRI11, producing 15-decalonectrin, which is then acetylated by TRI3, producing calonectrin (PubMed:8593041, PubMed:9435078). A third hydroxyl group is added at C-4 by the cytochrome P450 monooxygenase TRI13, converting calonectrin to 3,15-diacetoxyspirpenol, which is subsequently acetylated by the acetyltransferase TRI7 (PubMed:11352533, PubMed:12135578). A fourth hydroxyl group is added to C-8 by the cytochrome P450 monooxygenase TRI1, followed by the addition of an isovaleryl moiety by TRI16 (PubMed:12620849, PubMed:14532047). Finally, the acetyl group is removed from the C-3 position by the trichothecene C-3 esterase TRI8 to produce T-2 toxin (PubMed:12039755).
  Evidence for the pathway: experimental (PMID:7651333)
Member: Trichodiene synthase, gene TRI5, UniProt P13513, EC 4.2.3.6
  (2E,6E)-farnesyl diphosphate = trichodiene + diphosphate [RHEA:12052] PMID:16171386, PMID:17678871, PMID:3800398, PMID:7873527, PMID:8823172
  Cofactors: Mg(2+), Mn(2+)
  Regulation: Benzyl triethylammonium cation (BTAC) acts as a competitive inhibitor of trichodiene synthase reaction in the presence of pyrophosphate (PPi) (PubMed:17678871).
  Evidence for the pathway: experimental (PMID:3800398)
Member: Acetyltransferase TRI7, gene TRI7, UniProt Q9C1B8, EC 2.3.1.-
  Location: Membrane; Multi-pass membrane protein
  Function: Acetyltransferase; part of the core gene cluster that mediates the biosynthesis of trichothecenes, a very large family of chemically related bicyclic sesquiterpene compounds acting as mycotoxins, including T2-toxin (PubMed:11352533). The biosynthesis of trichothecenes begins with the cyclization of farnesyl diphosphate to trichodiene and is catalyzed by the trichodiene synthase TRI5 (PubMed:3800398). Trichodiene undergoes a series of oxygenations catalyzed by the cytochrome P450 monooxygenase TRI4 (PubMed:7651333). TRI4 controls the addition of four oxygens at C-2, C-3, C-11, and the C-12, C-13-epoxide to form the intermediate isotrichotriol (PubMed:16917519). Isotrichotriol then undergoes a non-enzymatic isomerization and cyclization to form isotrichodermol (PubMed:2317042). During this process, the oxygen at the C-2 position becomes the pyran ring oxygen and the hydroxyl group at C-11 is lost (PubMed:2317042). More complex type A trichothecenes are built by modifying isotrichodermol through a series of paired hydroxylation and acetylation or acylation steps (PubMed:11352533). Isotrichodermol is converted to isotrichodermin by the acetyltransferase TRI101 (PubMed:10583973). TRI101 encodes a C-3 transacetylase that acts as a self-protection or resistance factor during biosynthesis and that the presence of a free C-3 hydroxyl group is a key component of Fusarium trichothecene phytotoxicity (PubMed:10583973). A second hydroxyl group is added to C-15 by the trichothecene C-15 hydroxylase TRI11, producing 15-decalonectrin, which is then acetylated by TRI3, producing calonectrin (PubMed:8593041, PubMed:9435078). A third hydroxyl group is added at C-4 by the cytochrome P450 monooxygenase TRI13, converting calonectrin to 3,15-diacetoxyspirpenol, which is subsequently acetylated by the acetyltransferase TRI7 (PubMed:11352533, PubMed:12135578). A fourth hydroxyl group is added to C-8 by the cytochrome P450 monooxygenase TRI1, followed by the addition of an isovaleryl moiety by TRI16 (PubMed:12620849, PubMed:14532047). Finally, the acetyl group is removed from the C-3 position by the trichothecene C-3 esterase TRI8 to produce T-2 toxin (PubMed:12039755).
  Evidence for the pathway: experimental (PMID:11352533)
Member: Trichothecene C-3 esterase, gene TRI8, UniProt Q9C1B9, EC 3.1.1.-
  Function: Trichothecene C-3 esterase; part of the core gene cluster that mediates the biosynthesis of trichothecenes, a very large family of chemically related bicyclic sesquiterpene compounds acting as mycotoxins, including T2-toxin (PubMed:11352533, PubMed:12039755). The biosynthesis of trichothecenes begins with the cyclization of farnesyl diphosphate to trichodiene and is catalyzed by the trichodiene synthase TRI5 (PubMed:3800398). Trichodiene undergoes a series of oxygenations catalyzed by the cytochrome P450 monooxygenase TRI4 (PubMed:7651333). TRI4 controls the addition of four oxygens at C-2, C-3, C-11, and the C-12, C-13-epoxide to form the intermediate isotrichotriol (PubMed:16917519). Isotrichotriol then undergoes a non-enzymatic isomerization and cyclization to form isotrichodermol (PubMed:2317042). During this process, the oxygen at the C-2 position becomes the pyran ring oxygen and the hydroxyl group at C-11 is lost (PubMed:2317042). More complex type A trichothecenes are built by modifying isotrichodermol through a series of paired hydroxylation and acetylation or acylation steps (PubMed:11352533). Isotrichodermol is converted to isotrichodermin by the acetyltransferase TRI101 (PubMed:10583973). TRI101 encodes a C-3 transacetylase that acts as a self-protection or resistance factor during biosynthesis and that the presence of a free C-3 hydroxyl group is a key component of Fusarium trichothecene phytotoxicity (PubMed:10583973). A second hydroxyl group is added to C-15 by the trichothecene C-15 hydroxylase TRI11, producing 15-decalonectrin, which is then acetylated by TRI3, producing calonectrin (PubMed:8593041, PubMed:9435078). A third hydroxyl group is added at C-4 by the cytochrome P450 monooxygenase TRI13, converting calonectrin to 3,15-diacetoxyspirpenol, which is subsequently acetylated by the acetyltransferase TRI7 (PubMed:11352533, PubMed:12135578). A fourth hydroxyl group is added to C-8 by the cytochrome P450 monooxygenase TRI1, followed by the addition of an isovaleryl moiety by TRI16 (PubMed:12620849, PubMed:14532047). Finally, the acetyl group is removed from the C-3 position by the trichothecene C-3 esterase TRI8 to produce T-2 toxin (PubMed:12039755).
  Evidence for the pathway: experimental (PMID:12039755)
